Organism: Homo sapiens
Source: KEGG-PC, pathway

Members (5):
1. BCAT2, LARS2, PDHB, Q7L4K8, VARS1

Category: Valine, leucine and isoleucine biosynthesis